Abcd3 (MGI:MGI:1349216)
GO-CAM causal activity model. Organism: Mus musculus.

Other statements:
- Abcd3 (located in mitochondrial inner membrane) [high throughput direct assay: PMID 12865426]
- Abcd3 (located in mitochondrion (part of brain)) [high throughput direct assay: PMID 14651853]
- Abcd3 (located in mitochondrion (part of heart)) [high throughput direct assay: PMID 14651853]
- Abcd3 (located in mitochondrion (part of liver)) [high throughput direct assay: PMID 14651853]
- Abcd3 (located in mitochondrion (part of metanephros)) [high throughput direct assay: PMID 14651853]
- Abcd3 (located in mitochondrion) [high throughput direct assay: PMID 18614015]
- Abcd3 (located in peroxisomal membrane) [direct assay: PMID 12915479]
- Abcd3 (located in peroxisome (part of spermatocyte)) [direct assay: PMID 21460186]
- Abcd3 (located in peroxisome) [sequence orthology: PMID 7772082]